CBSS-1806.1.peg.1285 (SEED subsystem)

Functional roles, each with the reactions it catalyses.

Pyridoxine biosynthesis glutamine amidotransferase, glutaminase subunit (EC 2.4.2.-)
  L-Glutamine + Glyceraldehyde3-phosphate + D-Ribulose5-phosphate => 3 H2O + Phosphate + Pyridoxal phosphate + L-Glutamate + H+ (rxn05144)
Pyridoxine biosynthesis glutamine amidotransferase, synthase subunit (EC 2.4.2.-)
  L-Glutamine + Glyceraldehyde3-phosphate + D-Ribulose5-phosphate => 3 H2O + Phosphate + Pyridoxal phosphate + L-Glutamate + H+ (rxn05144)
CDP-diacylglycerol--glycerol-3-phosphate 3-phosphatidyltransferase (EC 2.7.8.5)
  Glycerol-3-phosphate + CDP-1,2-didodecanoylglycerol <=> CMP + Phosphatidylglycerophosphate didodecanoyl (rxn09108)
  Glycerol-3-phosphate + CDP-1,2-ditetradecanoylglycerol <=> CMP + Phosphatidylglycerophosphate ditetradecanoyl (rxn09109)
  Glycerol-3-phosphate + CDP-1,2-ditetradec-7-enoylglycerol <=> CMP + Phosphatidylglycerophosphate ditetradec-7-enoyl (rxn09110)
  Glycerol-3-phosphate + CDP-1,2-dihexadecanoylglycerol <=> CMP + Phosphatidylglycerophosphate dihexadecanoyl (rxn09111)
  Glycerol-3-phosphate + CDP-1,2-dihexadec-9-enoylglycerol <=> CMP + Phosphatidylglycerophosphate dihexadec-9-enoyl (rxn09112)
  Glycerol-3-phosphate + CDP-1,2-dioctadecanoylglycerol <=> CMP + Phosphatidylglycerophosphate dioctadecanoyl (rxn09113)
  Glycerol-3-phosphate + CDP-1,2-dioctadec-11-enoylglycerol <=> CMP + Phosphatidylglycerophosphate dioctadec-11-enoyl (rxn09114)
  Glycerol-3-phosphate + CDP-1,2-diisoheptadecanoylglycerol <=> CMP + Diisoheptadecanoylphosphatidylglycerophosphate (rxn10259)
  Glycerol-3-phosphate + CDP-1,2-dianteisoheptadecanoylglycerol <=> CMP + Dianteisoheptadecanoylphosphatidylglycerophosphate (rxn10260)
  Glycerol-3-phosphate + CDP-1,2-diisotetradecanoylglycerol <=> CMP + Diisotetradecanoylphosphatidylglycerophosphate (rxn10261)
  Glycerol-3-phosphate + CDP-1,2-diisopentadecanoylglycerol <=> CMP + Diisopentadecanoylphosphatidylglycerophosphate (rxn10262)
  Glycerol-3-phosphate + CDP-1,2-dianteisopentadecanoylglycerol <=> CMP + Dianteisopentadecanoylphosphatidylglycerophosphate (rxn10263)
  Glycerol-3-phosphate + CDP-1,2-diisohexadecanoylglycerol <=> CMP + Diisohexadecanoylphosphatidylglycerophosphate (rxn10264)
Threonyl-tRNA synthetase (EC 6.1.1.3)
  (nothing) <=> Protein biosynthesis (rxn13782)

Class: Clustering-based subsystems > contains Thr-tRNA-syn, pyridoxine biosyn, lipid A biosyn, 3 hypos